Compound: Kisspeptin-14
KEGG compound C16091

Properties:
* Sequence: Asp Leu Pro Asn Tyr Asn Trp Asn Ser Phe Gly Leu Arg Phe-NH2
* Type: Peptide
* Organism: Homo sapiens

Classification:
* Bioactive peptides > Hypothalamic hormones > Metastin

Cross-references:
* PubChem: 47205401
* ChEBI: 80305
* NIKKAJI: J1.611.230E
